sspN to tlp operon
Bacillus subtilis 168, SubtiWiki

Genes in order:
1. sspN (BSU_18020): small acid-soluble spore protein (minor)
2. tlp (BSU_18030): thioredoxin-like protein

Sigma factor: sigF, sigG
